Organism: Geobacillus sp. (strain WCH70)

Sub-pathway: biotin from 7,8-diaminononanoate
Step 1 of 2: ATP-dependent dethiobiotin synthetase BioD, gene bioD (GWCH70_2946), UniProt C5D7L1, EC 6.3.3.3
  (7R,8S)-7,8-diammoniononanoate + CO2 + ATP = (4R,5S)-dethiobiotin + ADP + phosphate + 3 H(+) [RHEA:15805]
  Cofactors: Mg(2+)
  Location: Cytoplasm
  Function: Catalyzes a mechanistically unusual reaction, the ATP-dependent insertion of CO2 between the N7 and N8 nitrogen atoms of 7,8-diaminopelargonic acid (DAPA, also called 7,8-diammoniononanoate) to form a ureido ring.
  Evidence for the pathway: by sequence model

Pathway: biotin biosynthesis (cofactor biosynthesis) in Geobacillus sp. (strain WCH70).
